Curated chemical-gene interactions, Comparative Toxicogenomics Database (part 9 of 21)
Organism: Homo sapiens

- [[sodium arsenite results in increased abundance of Arsenic] co-treated with [manganese chloride results in increased abundance of the compound]] results in decreased expression of INPPL1 mRNA (PMID 39836092)
- [manganese chloride results in increased abundance of the compound] inhibits the reaction [Glucose results in increased secretion of INS protein] (PMID 31555879)
- [the compound co-treated with Magnesium co-treated with INS protein] results in increased phosphorylation of and results in increased activity of INSR protein (PMID 2542339)
- [Polylysine co-treated with the compound co-treated with Magnesium] promotes the reaction [INS protein results in increased phosphorylation of and results in increased activity of INSR protein] (PMID 2542339)
- [Polylysine co-treated with the compound co-treated with Magnesium] promotes the reaction [INS protein results in increased phosphorylation of and results in increased activity of INSR protein modified form] (PMID 2542339)
- [[sodium arsenite results in increased abundance of Arsenic] co-treated with [manganese chloride results in increased abundance of the compound]] results in decreased expression of INSIG1 mRNA (PMID 39836092)
- [[sodium arsenite results in increased abundance of Arsenic] co-treated with [manganese chloride results in increased abundance of the compound]] results in decreased expression of INSYN2B mRNA (PMID 39836092)
- [manganese chloride results in increased abundance of the compound] which results in decreased expression of INTS1 mRNA (PMID 39836092)
- [[sodium arsenite results in increased abundance of Arsenic] co-treated with [manganese chloride results in increased abundance of the compound]] results in decreased expression of INTS1 mRNA (PMID 39836092)
- [manganese chloride results in increased abundance of the compound] which results in increased expression of INTS13 mRNA (PMID 39836092)
- [[sodium arsenite results in increased abundance of Arsenic] co-treated with [manganese chloride results in increased abundance of the compound]] results in increased expression of INTS13 mRNA (PMID 39836092)
- [manganese chloride results in increased abundance of the compound] which results in increased expression of INTS15 mRNA (PMID 39836092)
- [[sodium arsenite results in increased abundance of Arsenic] co-treated with [manganese chloride results in increased abundance of the compound]] results in increased expression of INTS15 mRNA (PMID 39836092)
- [manganese chloride results in increased abundance of the compound] which results in increased expression of INTS2 mRNA (PMID 39836092)
- [manganese chloride results in increased abundance of the compound] which results in decreased expression of INTU mRNA (PMID 39836092)
- [[sodium arsenite results in increased abundance of Arsenic] co-treated with [manganese chloride results in increased abundance of the compound]] results in decreased expression of INVS mRNA (PMID 39836092)
- [manganese chloride results in increased abundance of the compound] which results in decreased expression of IP6K1 mRNA (PMID 39836092)
- [[sodium arsenite results in increased abundance of Arsenic] co-treated with [manganese chloride results in increased abundance of the compound]] results in decreased expression of IP6K1 mRNA (PMID 39836092)
- [[sodium arsenite results in increased abundance of Arsenic] co-treated with [manganese chloride results in increased abundance of the compound]] results in decreased expression of IQCC mRNA (PMID 39836092)
- [[sodium arsenite results in increased abundance of Arsenic] co-treated with [manganese chloride results in increased abundance of the compound]] results in decreased expression of IQCH mRNA (PMID 39836092)
- [[sodium arsenite results in increased abundance of Arsenic] co-treated with [manganese chloride results in increased abundance of the compound]] results in decreased expression of IQCK mRNA (PMID 39836092)
- [manganese chloride results in increased abundance of the compound] which results in decreased expression of IQGAP1 mRNA (PMID 39836092)
- [[sodium arsenite results in increased abundance of Arsenic] co-treated with [manganese chloride results in increased abundance of the compound]] results in decreased expression of IQGAP1 mRNA (PMID 39836092)
- [manganese chloride results in increased abundance of the compound] which results in decreased expression of IQGAP2 mRNA (PMID 39836092)
- [[sodium arsenite results in increased abundance of Arsenic] co-treated with [manganese chloride results in increased abundance of the compound]] results in decreased expression of IQGAP2 mRNA (PMID 39836092)
- [manganese chloride results in increased abundance of the compound] which results in decreased expression of IQGAP3 mRNA (PMID 39836092)
- [[sodium arsenite results in increased abundance of Arsenic] co-treated with [manganese chloride results in increased abundance of the compound]] results in increased expression of ISL2 mRNA (PMID 39836092)
- [manganese chloride results in increased abundance of the compound] which results in increased expression of ISOC1 mRNA (PMID 39836092)
- [[sodium arsenite results in increased abundance of Arsenic] co-treated with [manganese chloride results in increased abundance of the compound]] results in increased expression of ISOC1 mRNA (PMID 39836092)
- [[sodium arsenite results in increased abundance of Arsenic] co-treated with [manganese chloride results in increased abundance of the compound]] results in increased expression of ISOC2 mRNA (PMID 39836092)
- [[sodium arsenite results in increased abundance of Arsenic] co-treated with [manganese chloride results in increased abundance of the compound]] results in decreased expression of ISYNA1 mRNA (PMID 39836092)
- [[sodium arsenite results in increased abundance of Arsenic] co-treated with [manganese chloride results in increased abundance of the compound]] results in increased expression of ITFG2 mRNA (PMID 39836092)
- [[sodium arsenite results in increased abundance of Arsenic] co-treated with [manganese chloride results in increased abundance of the compound]] results in decreased expression of ITGA3 mRNA (PMID 39836092)
- [[sodium arsenite results in increased abundance of Arsenic] co-treated with [manganese chloride results in increased abundance of the compound]] results in decreased expression of ITGA5 mRNA (PMID 39836092)
- [manganese chloride results in increased abundance of the compound] which results in increased expression of ITGA6 mRNA (PMID 39836092)
- [manganese chloride results in increased abundance of the compound] which results in decreased expression of ITGAE mRNA (PMID 39836092)
- [[sodium arsenite results in increased abundance of Arsenic] co-treated with [manganese chloride results in increased abundance of the compound]] results in decreased expression of ITGB3BP mRNA (PMID 39836092)
- the compound promotes the reaction [ITIH1 protein binds to TNFAIP6 protein] (PMID 16768462)
- the compound promotes the reaction [ITIH2 protein binds to TNFAIP6 protein] (PMID 16768462)
- [manganese chloride results in increased abundance of the compound] which results in increased expression of ITPK1 mRNA (PMID 39836092)
- [[sodium arsenite results in increased abundance of Arsenic] co-treated with [manganese chloride results in increased abundance of the compound]] results in decreased expression of ITPR3 mRNA (PMID 39836092)
- [[sodium arsenite results in increased abundance of Arsenic] co-treated with [manganese chloride results in increased abundance of the compound]] results in decreased expression of ITPRIP mRNA (PMID 39836092)
- [[sodium arsenite results in increased abundance of Arsenic] co-treated with [manganese chloride results in increased abundance of the compound]] results in decreased expression of ITSN1 mRNA (PMID 39836092)
- [[sodium arsenite results in increased abundance of Arsenic] co-treated with [manganese chloride results in increased abundance of the compound]] results in decreased expression of IWS1 mRNA (PMID 39836092)
- [[sodium arsenite results in increased abundance of Arsenic] co-treated with [manganese chloride results in increased abundance of the compound]] results in decreased expression of JAG1 mRNA (PMID 39836092)
- [manganese chloride results in increased abundance of the compound] which results in decreased expression of JAG2 mRNA (PMID 39836092)
- [[sodium arsenite results in increased abundance of Arsenic] co-treated with [manganese chloride results in increased abundance of the compound]] results in decreased expression of JAG2 mRNA (PMID 39836092)
- [[sodium arsenite results in increased abundance of Arsenic] co-treated with [manganese chloride results in increased abundance of the compound]] results in increased expression of JAGN1 mRNA (PMID 39836092)
- [manganese chloride results in increased abundance of the compound] which results in decreased expression of JAK2 mRNA (PMID 39836092)
- [[sodium arsenite results in increased abundance of Arsenic] co-treated with [manganese chloride results in increased abundance of the compound]] results in decreased expression of JAK2 mRNA (PMID 39836092)
- [[sodium arsenite results in increased abundance of Arsenic] co-treated with [manganese chloride results in increased abundance of the compound]] results in increased expression of JAZF1 mRNA (PMID 39836092)
- [[sodium arsenite results in increased abundance of Arsenic] co-treated with [manganese chloride results in increased abundance of the compound]] results in increased expression of JKAMP mRNA (PMID 39836092)
- [[sodium arsenite results in increased abundance of Arsenic] co-treated with [manganese chloride results in increased abundance of the compound]] results in decreased expression of JMJD8 mRNA (PMID 39836092)
- [[sodium arsenite results in increased abundance of Arsenic] co-treated with [manganese chloride results in increased abundance of the compound]] results in decreased expression of JMY mRNA (PMID 39836092)
- [[sodium arsenite results in increased abundance of Arsenic] co-treated with [manganese chloride results in increased abundance of the compound]] results in decreased expression of JOSD2 mRNA (PMID 39836092)
- [[sodium arsenite results in increased abundance of Arsenic] co-treated with [manganese chloride results in increased abundance of the compound]] results in increased expression of JPH1 mRNA (PMID 39836092)
- the compound promotes the reaction [Tetradecanoylphorbol Acetate results in increased expression of JUN protein] (PMID 22561169)
- the compound promotes the reaction [Tetradecanoylphorbol Acetate results in increased phosphorylation of JUN protein] (PMID 22561169)
- [[sodium arsenite results in increased abundance of Arsenic] co-treated with [manganese chloride results in increased abundance of the compound]] results in decreased expression of KANSL3 mRNA (PMID 39836092)
- [manganese chloride results in increased abundance of the compound] which results in decreased expression of KAT2A mRNA (PMID 39836092)
- [manganese chloride results in increased abundance of the compound] which results in decreased expression of KAT2B mRNA (PMID 39836092)
- [[sodium arsenite results in increased abundance of Arsenic] co-treated with [manganese chloride results in increased abundance of the compound]] results in decreased expression of KAT2B mRNA (PMID 39836092)
- [[sodium arsenite results in increased abundance of Arsenic] co-treated with [manganese chloride results in increased abundance of the compound]] results in decreased expression of KAT6B mRNA (PMID 39836092)
- [[sodium arsenite results in increased abundance of Arsenic] co-treated with [manganese chloride results in increased abundance of the compound]] results in decreased expression of KATNAL1 mRNA (PMID 39836092)
- [[sodium arsenite results in increased abundance of Arsenic] co-treated with [manganese chloride results in increased abundance of the compound]] results in decreased expression of KBTBD2 mRNA (PMID 39836092)
- [[sodium arsenite results in increased abundance of Arsenic] co-treated with [manganese chloride results in increased abundance of the compound]] results in increased expression of KCNG1 mRNA (PMID 39836092)
- [[sodium arsenite results in increased abundance of Arsenic] co-treated with [manganese chloride results in increased abundance of the compound]] results in decreased expression of KCNH3 mRNA (PMID 39836092)
- [manganese chloride results in increased abundance of the compound] which results in decreased expression of KCNJ11 protein (PMID 32659473)
- [manganese chloride results in increased abundance of the compound] which results in decreased expression of KCNJ8 protein (PMID 32659473)
- [[sodium arsenite results in increased abundance of Arsenic] co-treated with [manganese chloride results in increased abundance of the compound]] results in decreased expression of KCNMA1 mRNA (PMID 39836092)
- [[sodium arsenite results in increased abundance of Arsenic] co-treated with [manganese chloride results in increased abundance of the compound]] results in increased expression of KDM2A mRNA (PMID 39836092)
- [manganese chloride results in increased abundance of the compound] which results in decreased expression of KDM3B mRNA (PMID 39836092)
- [[sodium arsenite results in increased abundance of Arsenic] co-treated with [manganese chloride results in increased abundance of the compound]] results in increased expression of KDM4A mRNA (PMID 39836092)
- [[sodium arsenite results in increased abundance of Arsenic] co-treated with [manganese chloride results in increased abundance of the compound]] results in increased expression of KDM6B mRNA (PMID 39836092)
- [manganese chloride results in increased abundance of the compound] which results in decreased expression of KEAP1 mRNA (PMID 39836092)
- [manganese chloride results in increased abundance of the compound] which results in increased expression of KHNYN mRNA (PMID 39836092)
- [[sodium arsenite results in increased abundance of Arsenic] co-treated with [manganese chloride results in increased abundance of the compound]] results in decreased expression of KIAA0513 mRNA (PMID 39836092)
- [[sodium arsenite results in increased abundance of Arsenic] co-treated with [manganese chloride results in increased abundance of the compound]] results in increased expression of KIAA0930 mRNA (PMID 39836092)
- [[sodium arsenite results in increased abundance of Arsenic] co-treated with [manganese chloride results in increased abundance of the compound]] results in decreased expression of KICS2 mRNA (PMID 39836092)
- [manganese chloride results in increased abundance of the compound] which results in decreased expression of KIF16B mRNA (PMID 39836092)
- [[sodium arsenite results in increased abundance of Arsenic] co-treated with [manganese chloride results in increased abundance of the compound]] results in decreased expression of KIF24 mRNA (PMID 39836092)
- [manganese chloride results in increased abundance of the compound] which results in increased expression of KIF5A mRNA (PMID 39836092)
- [manganese chloride results in increased abundance of the compound] which results in decreased expression of KIF7 mRNA (PMID 39836092)
- [[sodium arsenite results in increased abundance of Arsenic] co-treated with [manganese chloride results in increased abundance of the compound]] results in decreased expression of KIFC1 mRNA (PMID 39836092)
- [manganese chloride results in increased abundance of the compound] which results in increased expression of KIN mRNA (PMID 39836092)
- [[sodium arsenite results in increased abundance of Arsenic] co-treated with [manganese chloride results in increased abundance of the compound]] results in decreased expression of KIRREL3 mRNA (PMID 39836092)
- [[sodium arsenite results in increased abundance of Arsenic] co-treated with [manganese chloride results in increased abundance of the compound]] results in decreased expression of KIT mRNA (PMID 39836092)
- [[sodium arsenite results in increased abundance of Arsenic] co-treated with [manganese chloride results in increased abundance of the compound]] results in increased expression of KITLG mRNA (PMID 39836092)
- [manganese chloride results in increased abundance of the compound] which results in increased expression of KLF10 mRNA (PMID 39836092)
- [[sodium arsenite results in increased abundance of Arsenic] co-treated with [manganese chloride results in increased abundance of the compound]] results in increased expression of KLF11 mRNA (PMID 39836092)
- [manganese chloride results in increased abundance of the compound] which results in increased expression of KLF16 mRNA (PMID 39836092)
- [[sodium arsenite results in increased abundance of Arsenic] co-treated with [manganese chloride results in increased abundance of the compound]] results in increased expression of KLF16 mRNA (PMID 39836092)
- [manganese chloride results in increased abundance of the compound] which results in decreased expression of KLHDC3 mRNA (PMID 39836092)
- [[sodium arsenite results in increased abundance of Arsenic] co-treated with [manganese chloride results in increased abundance of the compound]] results in decreased expression of KLHDC3 mRNA (PMID 39836092)
- [manganese chloride results in increased abundance of the compound] which results in increased expression of KLHL18 mRNA (PMID 39836092)
- [[sodium arsenite results in increased abundance of Arsenic] co-treated with [manganese chloride results in increased abundance of the compound]] results in increased expression of KLHL18 mRNA (PMID 39836092)
- [[sodium arsenite results in increased abundance of Arsenic] co-treated with [manganese chloride results in increased abundance of the compound]] results in increased expression of KLHL21 mRNA (PMID 39836092)
- [manganese chloride results in increased abundance of the compound] which results in decreased expression of KLHL22 mRNA (PMID 39836092)
- [[sodium arsenite results in increased abundance of Arsenic] co-treated with [manganese chloride results in increased abundance of the compound]] results in decreased expression of KLHL22 mRNA (PMID 39836092)
- [[sodium arsenite results in increased abundance of Arsenic] co-treated with [manganese chloride results in increased abundance of the compound]] results in increased expression of KLHL36 mRNA (PMID 39836092)
- [manganese chloride results in increased abundance of the compound] which results in increased expression of KLHL9 mRNA (PMID 39836092)
- [[sodium arsenite results in increased abundance of Arsenic] co-treated with [manganese chloride results in increased abundance of the compound]] results in increased expression of KLHL9 mRNA (PMID 39836092)
- [[sodium arsenite results in increased abundance of Arsenic] co-treated with [manganese chloride results in increased abundance of the compound]] results in decreased expression of KLK15 mRNA (PMID 39836092)
- [manganese chloride results in increased abundance of the compound] which results in decreased expression of KMT2C mRNA (PMID 39836092)
- [[sodium arsenite results in increased abundance of Arsenic] co-treated with [manganese chloride results in increased abundance of the compound]] results in decreased expression of KMT2C mRNA (PMID 39836092)
- [[sodium arsenite results in increased abundance of Arsenic] co-treated with [manganese chloride results in increased abundance of the compound]] results in decreased expression of KNL1 mRNA (PMID 39836092)
- [[sodium arsenite results in increased abundance of Arsenic] co-treated with [manganese chloride results in increased abundance of the compound]] results in decreased expression of KNOP1 mRNA (PMID 39836092)
- [[sodium arsenite results in increased abundance of Arsenic] co-treated with [manganese chloride results in increased abundance of the compound]] results in decreased expression of KNTC1 mRNA (PMID 39836092)
- [manganese chloride results in increased abundance of the compound] which results in increased expression of KPNA3 mRNA (PMID 39836092)
- [[sodium arsenite results in increased abundance of Arsenic] co-treated with [manganese chloride results in increased abundance of the compound]] results in increased expression of KRABD1 mRNA (PMID 39836092)
- [manganese chloride results in increased abundance of the compound] which results in increased expression of KRABD5 mRNA (PMID 39836092)
- [[sodium arsenite results in increased abundance of Arsenic] co-treated with [manganese chloride results in increased abundance of the compound]] results in increased expression of KRABD5 mRNA (PMID 39836092)
- [manganese chloride results in increased abundance of the compound] which results in increased expression of KRT10-AS1 mRNA (PMID 39836092)
- [[sodium arsenite results in increased abundance of Arsenic] co-treated with [manganese chloride results in increased abundance of the compound]] results in decreased expression of KRT18 mRNA (PMID 39836092)
- [manganese chloride results in increased abundance of the compound] which results in increased expression of KRT34 mRNA (PMID 39836092)
- [[sodium arsenite results in increased abundance of Arsenic] co-treated with [manganese chloride results in increased abundance of the compound]] results in increased expression of KRT34 mRNA (PMID 39836092)
- [[sodium arsenite results in increased abundance of Arsenic] co-treated with [manganese chloride results in increased abundance of the compound]] results in decreased expression of KRT8 mRNA (PMID 39836092)
- [[sodium arsenite results in increased abundance of Arsenic] co-treated with [manganese chloride results in increased abundance of the compound]] results in decreased expression of KRT80 mRNA (PMID 39836092)
- [manganese chloride results in increased abundance of the compound] which results in increased expression of KRTAP2-3 mRNA (PMID 39836092)
- [[sodium arsenite results in increased abundance of Arsenic] co-treated with [manganese chloride results in increased abundance of the compound]] results in increased expression of KRTAP2-3 mRNA (PMID 39836092)
- [[sodium arsenite results in increased abundance of Arsenic] co-treated with [manganese chloride results in increased abundance of the compound]] results in decreased expression of KSR1 mRNA (PMID 39836092)
- [[sodium arsenite results in increased abundance of Arsenic] co-treated with [manganese chloride results in increased abundance of the compound]] results in decreased expression of L1CAM mRNA (PMID 39836092)
- [manganese chloride results in increased abundance of the compound] which results in decreased expression of LAD1 mRNA (PMID 39836092)
- [manganese chloride results in increased abundance of the compound] which results in decreased expression of LAIR2 mRNA (PMID 39836092)
- [manganese chloride results in increased abundance of the compound] which results in decreased expression of LAMA1 mRNA (PMID 39836092)
- [[sodium arsenite results in increased abundance of Arsenic] co-treated with [manganese chloride results in increased abundance of the compound]] results in decreased expression of LAMA1 mRNA (PMID 39836092)
- [[sodium arsenite results in increased abundance of Arsenic] co-treated with [manganese chloride results in increased abundance of the compound]] results in decreased expression of LAMB1 mRNA (PMID 39836092)
- [manganese chloride results in increased abundance of the compound] which results in decreased expression of LAMB2 mRNA (PMID 39836092)
- [[sodium arsenite results in increased abundance of Arsenic] co-treated with [manganese chloride results in increased abundance of the compound]] results in decreased expression of LAMB2 mRNA (PMID 39836092)
- [manganese chloride results in increased abundance of the compound] which results in decreased expression of LAMTOR1 mRNA (PMID 39836092)
- [[sodium arsenite results in increased abundance of Arsenic] co-treated with [manganese chloride results in increased abundance of the compound]] results in decreased expression of LAMTOR1 mRNA (PMID 39836092)
- [[sodium arsenite results in increased abundance of Arsenic] co-treated with [manganese chloride results in increased abundance of the compound]] results in increased expression of LAMTOR3 mRNA (PMID 39836092)
- [[sodium arsenite results in increased abundance of Arsenic] co-treated with [manganese chloride results in increased abundance of the compound]] results in increased expression of LAP3 mRNA (PMID 39836092)
- [manganese chloride results in increased abundance of the compound] which results in increased expression of LARP4 mRNA (PMID 39836092)
- [[sodium arsenite results in increased abundance of Arsenic] co-treated with [manganese chloride results in increased abundance of the compound]] results in increased expression of LARP4 mRNA (PMID 39836092)
- [manganese chloride results in increased abundance of the compound] which results in increased expression of LATS1 mRNA (PMID 39836092)
- [manganese chloride results in increased abundance of the compound] which results in increased expression of LAYN mRNA (PMID 39836092)
- [[sodium arsenite results in increased abundance of Arsenic] co-treated with [manganese chloride results in increased abundance of the compound]] results in increased expression of LAYN mRNA (PMID 39836092)
- [[sodium arsenite results in increased abundance of Arsenic] co-treated with [manganese chloride results in increased abundance of the compound]] results in decreased expression of LBH mRNA (PMID 39836092)
- [manganese chloride results in increased abundance of the compound] which results in increased expression of LCA5 mRNA (PMID 39836092)
- [[sodium arsenite results in increased abundance of Arsenic] co-treated with [manganese chloride results in increased abundance of the compound]] results in decreased expression of LCE1E mRNA (PMID 39836092)
- [[sodium arsenite results in increased abundance of Arsenic] co-treated with [manganese chloride results in increased abundance of the compound]] results in decreased expression of LDLRAP1 mRNA (PMID 39836092)
- [manganese chloride results in increased abundance of the compound] which results in decreased expression of LDOC1 mRNA (PMID 39836092)
- [[sodium arsenite results in increased abundance of Arsenic] co-treated with [manganese chloride results in increased abundance of the compound]] results in decreased expression of LENG8 mRNA (PMID 39836092)
- LEP gene mutant form results in decreased abundance of the compound (PMID 10965932)
- [[sodium arsenite results in increased abundance of Arsenic] co-treated with [manganese chloride results in increased abundance of the compound]] results in decreased expression of LGALS2 mRNA (PMID 39836092)
- [[sodium arsenite results in increased abundance of Arsenic] co-treated with [manganese chloride results in increased abundance of the compound]] results in decreased expression of LGR4 mRNA (PMID 39836092)
- [[sodium arsenite results in increased abundance of Arsenic] co-treated with [manganese chloride results in increased abundance of the compound]] results in decreased expression of LIFR mRNA (PMID 39836092)
- [[sodium arsenite results in increased abundance of Arsenic] co-treated with [manganese chloride results in increased abundance of the compound]] results in decreased expression of LIMCH1 mRNA (PMID 39836092)
- [manganese chloride results in increased abundance of the compound] which results in increased expression of LIMS1 mRNA (PMID 39836092)
- [[sodium arsenite results in increased abundance of Arsenic] co-treated with [manganese chloride results in increased abundance of the compound]] results in increased expression of LIMS1 mRNA (PMID 39836092)
- [[sodium arsenite results in increased abundance of Arsenic] co-treated with [manganese chloride results in increased abundance of the compound]] results in increased expression of LINC01089 mRNA (PMID 39836092)
- [[sodium arsenite results in increased abundance of Arsenic] co-treated with [manganese chloride results in increased abundance of the compound]] results in increased expression of LINC02693 mRNA (PMID 39836092)
- [[sodium arsenite results in increased abundance of Arsenic] co-treated with [manganese chloride results in increased abundance of the compound]] results in decreased expression of LMF2 mRNA (PMID 39836092)
- [[sodium arsenite results in increased abundance of Arsenic] co-treated with [manganese chloride results in increased abundance of the compound]] results in decreased expression of LMO4 mRNA (PMID 39836092)
- [[sodium arsenite results in increased abundance of Arsenic] co-treated with [manganese chloride results in increased abundance of the compound]] results in decreased expression of LNPEP mRNA (PMID 39836092)
- [[sodium arsenite results in increased abundance of Arsenic] co-treated with [manganese chloride results in increased abundance of the compound]] results in increased expression of LONP1 mRNA (PMID 39836092)
- [[sodium arsenite results in increased abundance of Arsenic] co-treated with [manganese chloride results in increased abundance of the compound]] results in decreased expression of LONRF2 mRNA (PMID 39836092)
- [manganese chloride results in increased abundance of the compound] which results in decreased expression of LOXL1 mRNA (PMID 39836092)
- [[sodium arsenite results in increased abundance of Arsenic] co-treated with [manganese chloride results in increased abundance of the compound]] results in decreased expression of LOXL1 mRNA (PMID 39836092)
- [[sodium arsenite results in increased abundance of Arsenic] co-treated with [manganese chloride results in increased abundance of the compound]] results in decreased expression of LPCAT1 mRNA (PMID 39836092)
- [manganese chloride results in increased abundance of the compound] which results in increased expression of LPCAT2 mRNA (PMID 39836092)

Compound: Manganese (MeSH D008345)
